Ganglioside GalNAcGal(Fuc)-GA1(t18:0)
=====================================

SwissLipids class SLM:000758367.
Synonyms: N-acetyl-beta-D-galactosaminyl-(1->3)-alpha-D-galactosyl-(1->3)-[alpha-L-fucosyl-(1->2)]-beta-D-galactosyl-(1->3)-N-acetyl-beta-D-galactosaminyl-(1->4)-beta-D-galactosyl-(1->4)-beta-D-glucosyl-(1<->1')-ceramide(t18:0)
Parent class: N-acetyl-beta-D-galactosaminyl-(1->3)-alpha-D-galactosyl-(1->3)-[alpha-L-fucosyl-(1->2)]-beta-D-galactosyl-(1->3)-N-acetyl-beta-D-galactosaminyl-(1->4)-beta-D-galactosyl-(1->4)-beta-D-glucosyl-(11')-ceramide
Formula: C65H114N3O38R
SMILES: O[C@H]1[C@H](O[C@@H](O[C@@H]2[C@H]([C@H](O[C@@H]3[C@H](O)[C@H]([C@H](O[C@@H]4[C@H](O[C@@H](OC[C@@H]([C@@H]([C@@H](CCCCCCCCCCCCCC)O)O)NC(=O)*)[C@@H]([C@H]4O)O)CO)O[C@@H]3CO)O)O[C@H](CO)[C@@H]2O)NC(C)=O)[C@@H]([C@H]1O[C@H]5O[C@@H]([C@@H]([C@@H]([C@H]5O)O[C@H]6[C@@H]([C@H]([C@@H](O)[C@H](O6)CO)O)NC(C)=O)O)CO)O[C@@H]7O[C@H]([C@H]([C@H]([C@@H]7O)O)O)C)CO
ChEBI: CHEBI:142150
Lipid structures in the class: 85